TTC34
Organism: Homo sapiens
Identifier: A8MYJ7
Protein name: Tetratricopeptide repeat protein 34

Regulation collected from pathway and interaction resources:
- SMARCA4 (SWI/SNF-related matrix-associated actin-dependent regulator of chromatin subfamily A member 4) regulates transcription of TTC34 [PAZAR; PMID 19505939]